Glecaprevir Action Pathway (SMP0125953, PW127525)

Organism: Homo sapiens
Category: Drug Action

Proteins
Solute carrier organic anion transporter family member 1B1 (SLCO1B1, Q9Y6L6)

Compounds and other labels in the diagram
Inhibition; Liver; Magnesium; Protein; Ribosome; Zinc (II) ion

Summary
Glecaprevir is a direct acting antiviral agent and Hepatitis C virus (HCV) NS3/4A protease inhibitor used to treat Hepatitis C virus. Glecaprevir is taken in combination with Pibrentasvir as a useful therapy for patients who experienced therapeutic failure from other NS3/4A protease inhibitors. Hepatitis C virus lipoviroparticles enter target hepatocytes via receptor-mediated endocytosis. The lipoviroparticles attach to LDL-R and SR-B1, and then the virus binds to CD81 and subsequently claudin-1 and occludin, which mediate the late steps of viral entry. The virus is internalized by clathrin-dependent endocytosis. RNA is released from the mature Hepatitis C virion and translated at the rough endoplasmic reticulum into a single Genome polyprotein. Glecaprevir accumulates in the liver after uptake into hepatocytes via solute carrier organic anion transporter family member 1B1. Glecaprevir inhibits NS3/4A protease, which is an enzyme that cleaves the heptatitis C virus polyprotein downstream of the NS3 proteolytic site, which generates nonstructural proteins NS3, NS4A, NS4B, NS5A, and NS5B. These proteins are required in viral RNA replication, therefore because of the inhibition of their formation, RNA replication cannot occur. Because RNA replication does not occur, the mature virion is unable to form. At higher concentration above their antiviral half-maximal effective concentration (EC50), glecaprevir and other NS3/4A inhibitors also restore interferon (IFN)-signaling pathways that are thought to be disrupted by NS3/4A protease and recover innate immune processes. NS3/4A protease cleaves two essential adaptor proteins that initiate signaling leading to activation of IFN regulatory factor 3 and IFN-α/β synthesis, which are mitochondrial antiviral-signaling proteins.

References
PMID 21497514, PMID 26694454, PMID 24282816, PMID 29126136, PMID 10358072, PMID 10601278, PMID 10644574